MNXR144711: stearoyl-UDP-glucosyltransferase (monoglucosyl)

Reaction: UDP + Monoglucosyl-1,2 distearoylglycerol = UDP-alpha-D-glucose + 1,2-dioctadecanoylglycerol
Not balanced or not checked.

The same reaction in each source database:
- ModelSEED rxn10282 (stearoyl-UDP-glucosyltransferase (monoglucosyl)): UDP-glucose + 1,2-Diacyl-sn-glycerol dioctadecanoyl = UDP + Monoglucosyl-1,2 distearoylglycerol
